Organism: Vitis vinifera (Grape)

Sub-pathway: 3,4',5-trihydroxystilbene from trans-4-coumarate
Step 2 of 2: Stilbene synthase 2, gene GSVIVT00004047001, UniProt P51070, EC 2.3.1.95
  4-coumaroyl-CoA + 3 malonyl-CoA + 3 H(+) = trans-resveratrol + 4 CO2 + 4 CoA [RHEA:11936]
  Location: Cytoplasm
Step 2 of 2: Stilbene synthase 4, gene GSVIVT00005194001, UniProt A5AEM3, EC 2.3.1.95
  4-coumaroyl-CoA + 3 malonyl-CoA + 3 H(+) = trans-resveratrol + 4 CO2 + 4 CoA [RHEA:11936]
  Location: Cytoplasm
Step 2 of 2: Stilbene synthase 5, gene GSVIVT00007357001, UniProt A5C9M2, EC 2.3.1.95
  4-coumaroyl-CoA + 3 malonyl-CoA + 3 H(+) = trans-resveratrol + 4 CO2 + 4 CoA [RHEA:11936]
  Location: Cytoplasm
  Function: Mediates resistance to pathogens which are sensitive to stilbenes.
Step 2 of 2: Stilbene synthase 6, gene STS, UniProt A2ICC6, EC 2.3.1.95
  4-coumaroyl-CoA + 3 malonyl-CoA + 3 H(+) = trans-resveratrol + 4 CO2 + 4 CoA [RHEA:11936]
  Location: Cytoplasm
  Function: Mediates resistance to pathogens which are sensitive to stilbenes.
Step 2 of 2: Stilbene synthase 1, gene VINST1, UniProt P28343, EC 2.3.1.95
  4-coumaroyl-CoA + 3 malonyl-CoA + 3 H(+) = trans-resveratrol + 4 CO2 + 4 CoA [RHEA:11936]
  Location: Cytoplasm
  Function: Mediates resistance to pathogens which are sensitive to stilbenes such as Botrytis cinerea, Eutypa lata and Plasmopora viticola by enhancing the production of phytoalexins. Confers resistance to Phytophthora palmivora when expressed in papaya.
Step 2 of 2: Stilbene synthase 3, gene VIT_16s0100g01030, UniProt P51071, EC 2.3.1.95
  4-coumaroyl-CoA + 3 malonyl-CoA + 3 H(+) = trans-resveratrol + 4 CO2 + 4 CoA [RHEA:11936]
  Location: Cytoplasm
  Function: Mediates resistance to pathogens which are sensitive to stilbenes.

Pathway: 3,4',5-trihydroxystilbene biosynthesis (phytoalexin biosynthesis) in Vitis vinifera (Grape).
